ARHGEF7: innate immunity interactions
Curated in InnateDB. Organism: Homo sapiens.

- ARHGEF7 interacts with SHC1 (physical association). coimmunoprecipitation, mesangial cell, PMID 18385518
- ERBB2IP physically interacts with ARHGEF7 (physical interaction). peptide array, PMID 15123239; unspecified method, PMID 15123239
- NOD2 interacts with ARHGEF7 (physical association). anti bait coimmunoprecipitation, monocyte, peripheral blood, PMID 18684957
- Phosphorylation of ARHGEF7 by PAK1 (phosphorylation; PAK1 as enzyme, ARHGEF7 as enzyme target). protein kinase assay, PMID 17392278; anti tag coimmunoprecipitation, kidney, PMID 17392278
- RAC1 interacts with ARHGEF7 (physical association). anti bait coimmunoprecipitation, monocyte, peripheral blood, PMID 18684957; pull down, PMID 16492808